Leptophos
Gallus gallus, Comparative Toxicogenomics Database, MeSH D010773

Leptophos results in decreased activity of protein:
- PNPLA6 (PMID 10509429)
